BX795
Mus musculus, Comparative Toxicogenomics Database, MeSH C579675

BX795 results in decreased activity of protein:
- Ikbke, Tbk1 (PMID 25780039)

Interactions in context:
- BX795 inhibits the reaction [Poly I-C results in increased expression of IFNB1 protein] (PMID 25780039)
- BX795 inhibits the reaction [Poly I-C results in increased phosphorylation of IRF3 protein] (PMID 25780039)

Effects on cell and tissue processes:
- BX795 inhibits the reaction [lipopolysaccharide, Escherichia coli O111 B4 results in increased nitric oxide biosynthetic process], in Macrophages, Cell Line, Tumor (PMID 23178662)
- BX795 inhibits the reaction [lipopolysaccharide, Escherichia coli O111 B4 affects regulation of prostaglandin biosynthetic process], in Macrophages, Cell Line, Tumor (PMID 23178662)
